Organism: Anaplasma marginale (strain Florida)

Member: Phosphate acyltransferase, gene plsX (AMF_652), UniProt B9KJ29, EC 2.3.1.274
  a fatty acyl-[ACP] + phosphate = an acyl phosphate + holo-[ACP] [RHEA:42292]
  Location: Cytoplasm
  Evidence for the pathway: by sequence model
Member: Glycerol-3-phosphate acyltransferase, gene plsY (AMF_980), UniProt B9KH94, EC 2.3.1.275
  an acyl phosphate + sn-glycerol 3-phosphate = a 1-acyl-sn-glycero-3-phosphate + phosphate [RHEA:34075]
  Location: Cell inner membrane; Multi-pass membrane protein
  Function: Catalyzes the transfer of an acyl group from acyl-phosphate (acyl-PO(4)) to glycerol-3-phosphate (G3P) to form lysophosphatidic acid (LPA). This enzyme utilizes acyl-phosphate as fatty acyl donor, but not acyl-CoA or acyl-ACP.
  Evidence for the pathway: by sequence model

Pathway: phospholipid metabolism (lipid metabolism) in Anaplasma marginale (strain Florida).
